Organism: Homo sapiens
Source: HPMR, subclass

Members (2):
- TNFRSF13C, TNFRSF17

Category: T13C (TNF/NGF)